Transcriptome analysis of KClO3 induced early flowering in longan
Improved Longan Genome Assembly Reveals Insights Into Flowering Mechanisms. Guochun Zhao, et al. Plant Biotechnol J. 2026 Mar;24(3). PMC12946498, F4

Transcriptome analysis of KClO3 induced early flowering in longan. (a) Integrated gene regulatory network (GRN) of floral pathways under KClO3‐induced flowering. Differentially expressed flowering genes between KClO3 treatment and CK (control) at the same time points were used to construct the network. Heatmaps display log2FC values for flowering genes, except for DlFT1, which is shown as TPM values across different time points and treatments. Arrows indicate positive regulation, bars represent negative regulation and orange lines denote protein interactions between genes. (b) Hypothesised model for the molecular mechanism of KClO3‐induced early flowering in longan. The gene correlation networks are categorised into three stages: Early (purple), middle (greenyellow) and late (black). MEPurple includes 31 genes (weight > 0.1), MEGreenyellow includes 33 genes (weight > 0.1) and MEBlack includes 66 genes (weight > 0.2), representing floral induction, floral initiation and flower bud/inflorescence development, respectively

Possible Homo sapiens genes, matched automatically to the figure's text: PRR5, TPR, CLOCK, CIB4, DET1
